Pathway figure: Estrogen Receptor Complex to Trigger or Delay Estrogen-Induced Apoptosis in Long-Term Estrogen Deprived Breast Cancer
Paper: Estrogen Receptor Complex to Trigger or Delay Estrogen-Induced Apoptosis in Long-Term Estrogen Deprived Breast Cancer. Philipp Y. Maximov, et al. Front Endocrinol (Lausanne). 2022;13:869562. PMC8960923, F1
Candidate Homo sapiens genes, from OCR of the figure and alias matching: ATF6, MTOR, ERG
Candidate Mus musculus genes, from OCR of the figure and alias matching: Atf6, Mtor, Erg, ras

Caption: E2 initiates apoptosis through over activation of nuclear ERα. The macromolecule EDC specifically activates non-genomic pathways of ERα mediated by c-Src, which stimulates the proliferation of endocrine-resistant breast cancer cells. In the nucleus, E2 activates classical transcription pathway ERE, which is involved in cellular proliferation. Simultaneously, E2 consistently activates the tethering pathway of ERα, particularly AP-1 family members. This leads to stress responses in the endoplasmic reticulum. Figure republished with permission from AACR ().
